Curated chemical-gene interactions, Comparative Toxicogenomics Database
Organism: Homo sapiens

Interactions in context:
- the compound inhibits the reaction [SLC22A2 protein results in increased uptake of 4-(4-dimethylaminostyryl)-1-methylpyridinium] (PMID 21599003)

Compound: mosapride (MeSH C062720)
